Organism: Arabidopsis thaliana

Receptors in cell-cell communication lists:
- NTL9 (Protein NTM1-like 9): listed by PlantPhoneDB; from IntAct; from BIOGRID

Ligand: PDF1.2